Pathway figure: Nuclear FactorKB pathway
Paper: Current and Future molecular mechanism in Inflammation and Arthritis. Vikash Sharma, et al. J Pharmacopuncture. 2020 Jun 30;23(2):54-61. PMC7338710, F1
Possible Homo sapiens genes, matched automatically to the figure's text: CHUK, IKBKG, IKBKB, TNF, CXCL8, ADAMTS5, MMP9, MMP15, MMP16, MMP17, MMP19, MMP24, MMP28, MMP21, MMP1, MMP2, MMP3, MMP7, MMP8, MMP10, MMP11, MMP12, MMP13, MMP14, MMP23B, MMP20, MMP27, MMP25

Caption: Nuclear Factor-κB pathway. The nuclear factor-kappa (NF-_B) level differently regulates cartilage homeostasis. Upon ligand binding to the receptor present on the cell surface, the activated IKK causes phosphorylation of IκB which further results in NF-κB activation which translocate to the nucleus where serves as a transcription factor and bind to DNA to induce NF-κB target gene transcription which further results in various cellular responses like Apoptosis, Inflammation, Proliferation and Hypertrophy in chondrocytes. NF- κB induces catabolic gene expression through NF-_B response elements located in the promoters of the MMP1, MMP9, MMP13 and ADAMTS5 genes.
